# Clevudine (USAN)
KEGG drug D03537

## Properties
Formula: C10H13FN2O5
Exact mass: 260.0809
Mol weight: 260.22

## Efficacy
Antiviral, Reverse transcriptase inhibitor

## Targets
HBV reverse transcriptase

## Pathways of the targets
Viral genome structure (ko03230)
Viral replication (ko03240)
Hepatitis B (ko05161)

## Class
Antiviral
DG01890  Nucleoside reverse transcriptase inhibitor (NRTI)
DG03346  Zidovudine type antiviral

## Classification
Anatomical Therapeutic Chemical (ATC) classification > J ANTIINFECTIVES FOR SYSTEMIC USE > J05 ANTIVIRALS FOR SYSTEMIC USE > J05A DIRECT ACTING ANTIVIRALS > J05AF Nucleoside and nucleotide reverse transcriptase inhibitors > J05AF12 Clevudine
Drug groups > Antiviral > DG01890  Nucleoside reverse transcriptase inhibitor (NRTI) > DG03346  Zidovudine type antiviral
Antimicrobials > Antivirals > Genome replication inhibitor > HBV reverse transcriptase inhibitor

## Comment
ATC code: J05AF12

## Cross-references
CAS: 163252-36-6
PubChem: 47205848
LigandBox: D03537
NIKKAJI: J945.904I
